Organism: Escherichia coli O127:H6 (strain E2348/69 / EPEC)

Sub-pathway: CMP-3-deoxy-D-manno-octulosonate from 3-deoxy-D-manno-octulosonate and CTP
Step 1 of 1: 3-deoxy-manno-octulosonate cytidylyltransferase, gene kdsB (E2348C_0911), UniProt B7UN04, EC 2.7.7.38
  3-deoxy-alpha-D-manno-oct-2-ulosonate + CTP = CMP-3-deoxy-beta-D-manno-octulosonate + diphosphate [RHEA:23448]
  Location: Cytoplasm
  Evidence for the pathway: by sequence model

Pathway: CMP-3-deoxy-D-manno-octulosonate biosynthesis (nucleotide-sugar biosynthesis) in Escherichia coli O127:H6 (strain E2348/69 / EPEC).
